Organism: Homo sapiens

Receptors in cell-cell communication lists:
1. LY6G6C (Lymphocyte antigen 6 complex locus protein G6c): listed by Ramilowski 2015, iTALK; putative
2. SLC16A4 (Probable monocarboxylate transporter 5): listed by Ramilowski 2015, iTALK; putative

Ligand: C1orf200